LPAR4 (lysophosphatidic acid receptor 4)
Signalling relations curated in SPIKE. Organism: Homo sapiens.

Member of: Rhodopsin-delta (family)
Interacts with: BCL6 (Y2H) [PMID 17145710]